6-phosphofructokinase-1

Organism: Escherichia coli K-12

Subunits
6-phosphofructokinase I  (pfkA, UniProt P0A796), 4 copies
6-phosphofructokinase II  (pfkB, UniProt P06999)

Reactions catalysed
Fructose 6-phosphate + Adenosine triphosphate => Fructose 1,6-bisphosphate + Adenosine diphosphate + Hydrogen Ion
D-Sedoheptulose 7-phosphate + Adenosine triphosphate => Sedoheptulose 1,7-bisphosphate + Adenosine diphosphate + Hydrogen Ion